pyruvate decarboxylase

Organism: Arabidopsis thaliana

Reactions catalysed
2-Oxo-3-phenylpropanoic acid (Mixture oxo and keto) + Hydrogen Ion => Carbon dioxide + Phenylacetaldehyde
indole-3-pyruvate + Hydrogen Ion => Indoleacetaldehyde + Carbon dioxide
4-Hydroxyphenylpyruvic acid + Hydrogen Ion => 4-Hydroxyphenylacetaldehyde + Carbon dioxide
α-Ketoisovaleric acid + Hydrogen Ion => Carbon dioxide + 2-Methylpropanal

Subunits
Pyruvate decarboxylase 1 (PDC1, UniProt O82647), EC 4.1.1.1. May play a role in ethanolic fermentation during anoxia.
pyruvate decarboxylase 2 (PDC2, UniProt Q9FFT4), EC 4.1.1.1
Pyruvate decarboxylase 3 (PDC3, UniProt Q9M039), EC 4.1.1.1
Pyruvate decarboxylase 4 (PDC4, UniProt Q9M040), EC 4.1.1.1